Globo-H (cpd21581) in ModelSEED biochemistry

formula C57H99N2O32R, charge 0; SMILES *C(=O)N[C@@H](CO[C@@H]1O[C@H](CO)[C@@H](O[C@@H]2O[C@H](CO)[C@H](O[C@H]3O[C@H](CO)[C@H](O)[C@H](O[C@@H]4O[C@H](CO)[C@H](O)[C@H](O[C@@H]5O[C@H](CO)[C@H](O)[C@H](O)[C@H]5O[C@@H]5O[C@@H](C)[C@@H](O)[C@@H](O)[C@@H]5O)[C@H]4NC(C)=O)[C@H]3O)[C@H](O)[C@H]2O)[C@H](O)[C@H]1O)[C@H](O)/C=C/CCCCCCCCCCCCC

Synonyms: (Gal)3 (GalNAc)1 (Glc)1 (LFuc)1 (Cer)1; Fucalpha1-2Galbeta1-3GalNAcbeta1-3Galalpha1-4Galbeta1-4Glcbeta1-1'Cer; Fucalpha1->2Galbeta1->3GalNAcbeta1->3Galalpha1->4Galbeta1->4Glcbeta1->Cer; N-[(2S,3R,4E)-1-{[6-deoxy-alpha-L-galactopyranosyl-(1->2)-beta-D-galactopyranosyl-(1->3)-2-acetamido-2-deoxy-beta-D-galactopyranosyl-(1->3)-alpha-D-galactopyranosyl-(1->4)-beta-D-galactopyranosyl-(1->4)-beta-D-glucopyranosyl]oxy}-3-hydroxyoctadec-4-en-2-yl]alkanamide; N-[(2S,3R,4E)-1-{[alpha-L-fucopyranosyl-(1->2)-beta-D-galactopyranosyl-(1->3)-2-acetamido-2-deoxy-beta-D-galactopyranosyl-(1->3)-alpha-D-galactopyranosyl-(1->4)-beta-D-galactopyranosyl-(1->4)-beta-D-glucopyranosyl]oxy}-3-hydroxyoctadec-4-en-2-yl]alkanamide; alpha-L-Fuc-(1->2)-beta-D-Gal-(1->3)-beta-D-GalNAc-(1->3)-alpha-D-Gal-(1->4)-beta-D-Gal-(1->4)-beta-D-Glc-Cer; alpha-L-Fucp-(1->2)-beta-D-Galp-(1->3)-beta-D-GalpNAc-(1->3)-alpha-D-Galp-(1->4)-beta-D-Galp-(1->4)-beta-D-Glcp-(1->1')-Cer; alpha-L-Fucp-(1->2)-beta-D-Galp-(1->3)-beta-D-GalpNAc-(1->3)-alpha-D-Galp-(1->4)-beta-D-Galp-(1->4)-beta-D-Glcp-Cer

KEGG G00099; ChEBI 62649

Formed in:
- GDP-L-fucose + Galactosylgloboside <=> GDP + Globo-H (rxn31285, EC 2.4.1.69)
- Galactosylgloboside + GDP-beta-L-fucose <=> GDP + H+ + Globo-H (rxn51481)